FXN (Homo sapiens): relations recorded in Comparative Toxicogenomics Database
Gene-to-gene relations here were derived automatically, often by joining two papers through a shared chemical. They need not mean that one gene acts on the other.

FXN catalyses a step that follows the step catalysed by B2M [PMID 16841247, 17101455]; CP [PMID 17101455, 20801540]; FTL [PMID 16822677, 17101455]; HAMP [PMID 16460831, 16648237, 17101455]; HFE [PMID 10085150, 16823846, 16841247, 17101320, 17101455]; NGB [PMID 17101455, 19154338]; SLC11A2 [PMID 12220667, 12388109, 16039939, 16841247, 17101455, 22666436 and 1 more]; SLC39A8 [PMID 17101455, 22898811]; SOD1 [PMID 16272461, 17101455]; TF [PMID 2308257, 8782865, 11335103, 16988841, 17101455]; TFRC [PMID 17091493, 17101452, 17101455, 24964743, 34648132]; TNF [PMID 16793930, 17101455].
FXN changes the state of APP [PMID 15993987, 16120311]; CASP3 [PMID 16120311, 27916511, 31678598]; EGLN1 [PMID 16120311, 16649251]; FEN1 [PMID 16120311, 20622253]; FTH1 [PMID 16120311, 17070541]; FTL [PMID 12644586, 16120311]; FTMT [PMID 12644586, 16120311]; HBA1 [PMID 16120311]; HBA2 [PMID 16120311]; HDAC8 [PMID 16120311, 16681389]; IFNG [PMID 15799959, 16120311]; NEIL1 [PMID 16120311, 20622253]; NEIL2 [PMID 16120311, 20622253]; PARP1 [PMID 16120311, 31678598]; POLB [PMID 16120311, 20622253]; SLC40A1 [PMID 16120311, 20655381]; TF [PMID 2039817, 8782865, 11193083, 15214510, 16120311, 16564538 and 8 more].
FXN controls consumption of FREE Fe [PMID 17101455]; Iron [PMID 17101455].
FXN controls expression of ACSL4 [PMID 33017621]; GPX4 [PMID 33017621]; SLC7A11 [PMID 33017621]; VDAC2 [PMID 33017621].
FXN controls production of FREE Fe [PMID 16120311]; Iron [PMID 16120311].
FXN has its expression controlled by CYP2E1 [PMID 33017621]; INS [PMID 28628672]; PIK3CA [PMID 20453058]; PPARA [PMID 19710929].
FXN has its state changed by AQP7 [PMID 11972053, 32406909]; AQP9 [PMID 11972053, 19341753, 32406909]; AS3MT [PMID 28537708, 32406909]; B2M [PMID 16841247, 16911956]; CP [PMID 16911956, 20801540]; CTSL [PMID 23968587, 32406909]; FTH1 [PMID 16911956]; FTL [PMID 16822677, 16911956]; FTMT [PMID 16911956, 21616139]; GSTO1 [PMID 16930657, 32406909]; HAMP [PMID 16460831, 16648237, 16911956]; HFE [PMID 10085150, 12393473, 16823846, 16841247, 16877869, 16911956 and 3 more]; HMOX1 [PMID 15602829, 16911956, 19136476]; MT2A [PMID 16911956, 21328412]; NGB [PMID 16911956, 19154338]; PNP [PMID 12928150, 19248796, 32406909]; SLC11A2 [PMID 12220667, 12388109, 16039939, 16841247, 16911956, 22666436 and 2 more]; SLC39A8 [PMID 16911956, 22898811]; SLCO1B1 [PMID 16479312, 32406909]; SOD1 [PMID 16272461, 16911956]; SOD2 [PMID 16911956, 18760346]; TF [PMID 2308257, 8782865, 11335103, 16911956, 16988841]; TFRC [PMID 16911956, 17091493, 17101452, 24964743, 34648132]; TMPRSS6 [PMID 16911956, 19820698, 19820699]; TNF [PMID 16793930, 16911956].
FXN is affected by (-)-epigallocatechin 3-gallate [PMID 22079256]; 2-palmitoylglycerol [PMID 37199045]; 3-isobutyl-1-methyl-7H-xanthine [PMID 28628672]; 4,4'-sulfonyldiphenol [PMID 28628672]; 4-hydroxynon-2-enal [PMID 33017621]; CGP 52608 [PMID 28238834]; FREE Fe; Iron; N(alpha)-methyl-L-tryptophan [PMID 31054353]; N-acetyl-L-cysteine [PMID 33017621]; Resveratrol [PMID 23418481]; acrylamide [PMID 32763439]; all-trans-retinoic acid [PMID 33167477]; alpha phellandrene [PMID 25075043]; arsenite(3-) [PMID 32406909]; benzo[a]pyrene [PMID 27901495]; betamethasone [PMID 23418481]; bisphenol F [PMID 28628672]; camptothecin [PMID 23418481]; cisplatin [PMID 23418481, 27392435]; cobalt dichloride [PMID 19320972]; cyclosporin A [PMID 27989131]; deferiprone [PMID 23418481]; dexamethasone [PMID 28628672]; doxorubicin [PMID 29803840].
FXN is affected by ethanol [PMID 33017621]; indometacin [PMID 28628672]; ivermectin [PMID 32959892]; lipopolysaccharide [PMID 31059760]; methyl methanesulfonate [PMID 23649840]; molsidomine [PMID 23418481]; nimustine [PMID 23418481]; paracetamol [PMID 25704631, 31059760]; pirinixic acid [PMID 19710929]; potassium chromate [PMID 22079256]; silicon dioxide [PMID 25351596]; sirolimus [PMID 33017621]; sodium arsenite [PMID 17879257]; trichostatin A [PMID 28542535]; urethane [PMID 28818685]; valproic acid [PMID 23179753, 25979313].
FXN is in a complex with G3BP1; RORA.